Regulon: Bamb_1959 regulon
Species: Burkholderia sp. 383
Database: RegPrecise 3
Biological process: Alkanesulfonates utilization
Regulator family: GntR/Others
Regulator locus tag: Bcep18194_A5286
Regulog: Bamb_1959 - Burkholderia
Regulator type: Transcription factor
Size: 6 genes in 2 operons
Method: comparative genomics reconstruction; positions are relative to the first gene's start codon

Regulated operons:
- Bamb_1958. Site: ACTTGTTATGACAAGA at -317 (score 5.9). Genes: Bamb_1958 (Bcep18194_A5285): Predicted alkanesulfonates transporter, MFS superfamily.
- Bamb_1959-PA2298-PA2297-PA2293-PA2292. Site: TCTTGTCATAACAAGT at -22 (score 5.9). Genes: Bamb_1959 (Bcep18194_A5286): Putative alkanesulfonate metabolism utilization regulator, GntR family; PA2298 (Bcep18194_A5287): Putative reductase (alkanesulfonate metabolism); PA2297 (Bcep18194_A5288): Probable ferredoxin; PA2293 (Bcep18194_A5289): FOG: HEAT repeat; PA2292 (Bcep18194_A5290): hypothetical protein.
